Regulation of spermatogenesis processes by non-classical testosterone signalling
Non-classical actions of testosterone and spermatogenesis. William H. Walker. Philos Trans R Soc Lond B Biol Sci. 2010 May 27;365(1546):1557-1569. PMC2871922, Figure 4

Regulation of spermatogenesis processes by non-classical testosterone signalling. The non-classical signalling pathway resulting in Src, ERK and CREB activation is shown for a stage VII–VIII seminiferous tubule cross section. (1) FSH-mediated increases in cAMP and PKA activity result in blocking of the non-classical testosterone signalling pathway at the Raf kinase step so that p-ERK levels would be restricted except for stages VII–VIII when FSHR levels are lowest and AR expression is highest in the Sertoli cell. (2) ERK activation contributes to testosterone-mediated Sertoli–germ cell adhesion and ERK activation may be particularly important during stages VII–VIII to remodel the connections between Sertoli cells and spermatids as they begin to elongate. (3) Testosterone entering the Sertoli cell from the interstitial space or the tubule lumen acts through Src kinase to promote the release of mature sperm from the Sertoli ES, most probably by Src phosphorylation of adaptor proteins (filled round circles) that anchor the cell–cell adhesion proteins (represented by lines extending from Sertoli cell to mature sperm) to actin filaments.

Candidate Homo sapiens genes, from OCR of the figure and alias matching: EGFR, FSHR, AR
